EGFR (epidermal growth factor receptor)
Homo sapiens, PhosphoSitePlus regulatory sites

Protein type: EC 2.7.10.1; KINASE; Kinase, protein; Membrane protein, integral; Oncoprotein; Protein kinase, TK; Protein kinase, tyrosine (receptor)
UniProt: P00533

Modified sites with a known effect (55):
- K37 sumoylation: VCQGTSNkLTQLGTF | process: transcription, induced | PMID 26244656
- R222 dimethylation: CAQQCSGrCRGKSPS | domain Furin-like | function: intracellular localization; protein conformation; enzymatic activity, induced | process: cell growth, induced | PMID 26571401
- R224 dimethylation: QQCSGRCrGKSPSDC | domain Furin-like | function: intracellular localization; protein conformation; enzymatic activity, induced | process: cell growth, induced | PMID 26571401
- S229 phosphorylation: RCRGKSPsDCCHNQC | domain Furin-like | function: intracellular localization | process: transcription, induced | note: develop gefitinib resistance;  regulates expression of BCRP/ABCG2 | PMID 21487020
- T430 phosphorylation: LEIIRGRtKQHGQFS | domain Recep_L_domain | function: enzymatic activity, inhibited | process: carcinogenesis, inhibited; cell growth, inhibited | PMID 35226996
- T678 phosphorylation: RHIVRKRtLRRLLQE | function: receptor internalization, induced; protein degradation; protein stabilization; molecular association, regulation; receptor recycling, induced; enzymatic activity, inhibited; phosphorylation; ubiquitination; receptor desensitization, altered; intracellular localization; receptor internalization, altered; protein conformation; receptor recycling, altered | process: carcinogenesis, induced; cell growth, induced; cell adhesion, induced; cytoskeletal reorganization; signaling pathway regulation | protein binding: GRB2 (induced); G-alpha(s) (disrupted); KPNA1 (induced); EGFR (induced); SLC5A1 (induced); PKCA (effect not reported); Calmodulin (disrupted) | PMID 10816576; 11185568; 12359306; 1556153; 16793002; 17942932; 18037521; 18042729; 1860884; 20692258; 23205726; 32694521; 3379075; 34155348; 35791809
- T693 phosphorylation: RELVEPLtPSGEAPN | function: receptor internalization, induced; molecular association, regulation; receptor recycling, induced; receptor internalization, altered; activity, inhibited; phosphorylation | process: cell cycle regulation; signaling pathway regulation | protein binding: EGF (induced) | note: regulates phosphorylation of downstream proteins and recycling of FGFR2 | PMID 16785992; 2115882; 2543683; 31395339; 34086370; 36184515; 7505275
- S695 phosphorylation: LVEPLTPsGEAPNQA | function: receptor internalization, altered | process: carcinogenesis, induced; cell motility, induced | PMID 2115882; 35000271; 7505275
- K708 ubiquitylation: QALLRILkETEFKKI | function: protein degradation | PMID 17940017
- K713 ubiquitylation: ILKETEFkKIKVLGS | domain PK_Tyr_Ser-Thr | function: receptor recycling, inhibited; protein degradation; protein stabilization; receptor recycling, induced | process: carcinogenesis, induced; cell growth, induced | PMID 16543144; 17940017; 32694521
- K714 ubiquitylation: LKETEFKkIKVLGSG | domain PK_Tyr_Ser-Thr | function: receptor recycling, inhibited; protein degradation | PMID 16543144; 17940017
- K716 ubiquitylation: ETEFKKIkVLGSGAF | domain PK_Tyr_Ser-Thr | function: receptor internalization, induced; receptor recycling, inhibited; protein degradation; ubiquitination | process: cell motility, induced; cell growth, induced | note: degradation of EGFR by JAC4;  EGFR T790M-driven LUAD growth and metastasis are inhibited by  JAC4 | PMID 16543144; 17940017; 37240137
- Y727 phosphorylation: SGAFGTVyKGLWIPE | domain PK_Tyr_Ser-Thr | function: molecular association, regulation | protein binding: SHC1 (induced) | PMID 16729043
- K728 ubiquitylation: GAFGTVYkGLWIPEG | domain PK_Tyr_Ser-Thr | function: protein degradation | PMID 17940017
- K737 ubiquitylation: LWIPEGEkVKIPVAI | domain PK_Tyr_Ser-Thr | function: receptor internalization, induced; receptor recycling, inhibited; protein degradation | PMID 16543144; 17940017
- K739 ubiquitylation: IPEGEKVkIPVAIKE | domain PK_Tyr_Ser-Thr | function: protein degradation | PMID 17940017
- K745 ubiquitylation: VKIPVAIkELREATS | domain PK_Tyr_Ser-Thr | function: protein stabilization | note: SMURF2-UBE2D1 protein?protein interaction affects mutant EGFR levels | PMID 32669362
- K745 monomethylation: VKIPVAIkELREATS | domain PK_Tyr_Ser-Thr | function: molecular association, regulation; phosphorylation; enzymatic activity, induced | process: cell cycle regulation; carcinogenesis, induced; signaling pathway regulation | protein binding: PCNA (induced) | note: inhibits EGFR?s downstream signaling pathway involving RAS, RAF, MEK and ERK; activates phosphorylation of itself at other sites | PMID 28102297
- K754 ubiquitylation: LREATSPkANKEILD | domain PK_Tyr_Ser-Thr | function: receptor recycling, inhibited; protein degradation | PMID 16543144; 17940017
- K757 ubiquitylation: ATSPKANkEILDEAY | domain PK_Tyr_Ser-Thr | function: receptor recycling, inhibited; protein degradation | PMID 16543144; 17940017
- S768 phosphorylation: DEAYVMAsVDNPHVC | domain PK_Tyr_Ser-Thr | function: enzymatic activity, inhibited | note: decrease ligand-independent phosphorylation of both the activation loop (Y845) and the C-terminal tail (Y1197) compared to wild-type and oncogenic (S768I) EGFR | PMID 29695735
- K823 ubiquitylation: NWCVQIAkGMNYLED | domain PK_Tyr_Ser-Thr | function: protein degradation | PMID 17940017
- K846 ubiquitylation: AARNVLVkTPQHVKI | domain PK_Tyr_Ser-Thr | function: protein degradation | PMID 17940017
- K860 ubiquitylation: ITDFGLAkLLGAEEK | domain PK_Tyr_Ser-Thr | function: protein degradation | PMID 17940017
- K867 ubiquitylation: KLLGAEEkEYHAEGG | domain PK_Tyr_Ser-Thr | function: receptor recycling, inhibited; protein degradation; protein stabilization | note: SMURF2-UBE2D1 protein?protein interaction affects mutant EGFR levels | PMID 16543144; 17940017; 32669362
- Y869 phosphorylation: LGAEEKEyHAEGGKV | domain PK_Tyr_Ser-Thr | function: activity, induced; molecular association, regulation; enzymatic activity, induced | process: cell cycle regulation; carcinogenesis, induced; carcinogenesis, inhibited; cell motility, induced; transcription, induced; signaling pathway regulation; apoptosis, inhibited; cell motility, altered; cell adhesion, altered; cell growth, altered | protein binding: PKCZ (induced); PKCE (induced); COX2 (induced) | PMID 11983694; 12842895; 15282306; 15592458; 16037379; 16849545; 16862179; 17561374; 19305428; 20407013; 21787862; 28102297; 33657368; 33706413; 34088769
- Y891 phosphorylation: ESILHRIyTHQSDVW | domain PK_Tyr_Ser-Thr | function: molecular association, regulation | protein binding: SH3BGRL3 (induced) | PMID 16729043
- K913 ubiquitylation: ELMTFGSkPYDGIPA | domain PK_Tyr_Ser-Thr | function: protein degradation | PMID 17940017
- K929 ubiquitylation: EISSILEkGERLPQP | domain PK_Tyr_Ser-Thr | function: receptor recycling, inhibited; protein degradation | PMID 16543144; 17940017
- K960 ubiquitylation: IDADSRPkFRELIIE | domain PK_Tyr_Ser-Thr | function: protein degradation | PMID 17940017
- K970 ubiquitylation: ELIIEFSkMARDPQR | function: receptor recycling, inhibited; protein degradation | PMID 16543144; 17940017
- Y978 phosphorylation: MARDPQRyLVIQGDE | function: molecular association, regulation | protein binding: STAT5A (induced); SHP-2 (induced) | PMID 16729043
- S991 phosphorylation: DERMHLPsPTDSNFY | function: molecular association, regulation; receptor internalization, altered; phosphorylation | protein binding: ubiquitin (induced); CBL (induced) | PMID 19531499
- Y998 phosphorylation: SPTDSNFyRALMDEE | function: receptor internalization, induced; protein degradation; molecular association, regulation; receptor internalization, altered; phosphorylation | protein binding: STAT5A (induced); CSK (induced); SHC1 (induced); SHP-2 (induced); CBL (induced); CRK (induced) | PMID 16729043; 19531499; 24797263
- Y1016 phosphorylation: DVVDADEyLIPQQGF | function: activity, induced; molecular association, regulation; receptor internalization, altered; intracellular localization; protein conformation; phosphorylation; enzymatic activity, induced | process: endocytosis, altered; carcinogenesis, inhibited; cell motility, altered; cell adhesion, altered; signaling pathway regulation | protein binding: SOS1 (induced); RASA1 (induced); VAV2 (induced); SHP-2 (induced); GRB2 (disrupted) | PMID 10069801; 10653583; 12454019; 1314835; 14560030; 15592458; 15708852; 16729043; 17575160; 19002495; 21787862; 31197039; 7506413; 8408058; 9020117
- S1026 phosphorylation: PQQGFFSsPSTSRTP | function: activity, inhibited | PMID 8360196
- S1039 phosphorylation: TPLLSSLsATSNNST | function: receptor internalization, induced; protein degradation | process: endocytosis, induced | PMID 24797263; 36184515
- T1041 phosphorylation: LLSSLSAtSNNSTVA | function: receptor internalization, induced; protein degradation | PMID 24797263
- S1042 phosphorylation: LSSLSATsNNSTVAC | function: receptor internalization, induced; protein degradation | PMID 24797263
- K1061 acetylation: GLQSCPIkEDSFLQR | process: carcinogenesis, inhibited; cell motility, inhibited; signaling pathway regulation | note: inhibits EGFR-MAPK signaling | PMID 26290602
- K1061 ubiquitylation: GLQSCPIkEDSFLQR | function: protein stabilization | note: SMURF2-UBE2D1 protein?protein interaction affects mutant EGFR levels | PMID 32669362
- Y1069 phosphorylation: EDSFLQRySSDPTGA | function: activity, induced; protein degradation; molecular association, regulation; ubiquitination; phosphorylation | process: carcinogenesis, induced; carcinogenesis, inhibited; cell motility, induced; transcription, induced; signaling pathway regulation | protein binding: Cbl-c (induced); CBL (induced) | note: induces FAK and STAT3 phosphorylation;  EGFR signaling | PMID 12631709; 14627991; 16729043; 20215522; 21787862; 32235891; 33338921; 33657368; 35197444; 37085908; 38315147
- S1070 phosphorylation: DSFLQRYsSDPTGAL | function: protein degradation; receptor desensitization, altered; receptor internalization, altered | PMID 1309762; 36525928; 7505275
- S1071 phosphorylation: SFLQRYSsDPTGALT | function: protein degradation; receptor desensitization, altered; receptor internalization, altered | PMID 1309762; 36525928; 7505275
- Y1092 phosphorylation: TFLPVPEyINQSVPK | function: receptor internalization, induced; protein degradation; molecular association, regulation; receptor recycling, induced; phosphorylation; enzymatic activity, induced; activity, induced; ubiquitination; intracellular localization; receptor internalization, altered; protein conformation | process: cell cycle regulation; cell differentiation, inhibited; carcinogenesis, induced; carcinogenesis, inhibited; cell motility, induced; transcription, induced; transcription, altered; signaling pathway regulation; endocytosis, induced; exocytosis, induced; cell growth, induced; apoptosis, inhibited; cell adhesion, altered; cell growth, altered | protein binding: RASA1 (induced); GRB2 (induced); Src (induced); SHP-1 (induced); SOS1 (induced); EGFR (induced); STAT3 (induced); CBL (induced) | other binding: DNA (induced) | note: ; Induces STAT3 phosphorylation; EGFR  autophosphorylation sites modulate STAT activation. | PMID 10069801; 11983694; 12631709; 12842895; 12873986; 1314835; 15192046; 15592458; 15618223; 16037379; 16729043; 2022651; 2022652; 21787862; 24430869; 26290602; 31952541; 32019812; 3263271; 33303976; 33574089; 33707748; 33889303; 33947961; 34088769; 34107301; 34290403; 34367939; 34385595; 34469737; 34539858; 35157848; 35173310; 35226996; 36744428; 36988334; 37660914; 38378560; 7506413; 7741752; 8408058; 8490966; 8910327; 9733788
- Y1110 phosphorylation: GSVQNPVyHNQPLNP | function: molecular association, regulation; ubiquitination; receptor internalization, altered; intracellular localization; protein conformation; phosphorylation; enzymatic activity, induced | process: DNA repair, induced; carcinogenesis, induced; cell motility, induced; transcription, altered; signaling pathway regulation | protein binding: RASA1 (induced); GRB2 (induced); Src (induced); DOK2 (induced); DOK1 (induced); SHC1 (induced); STAT3 (induced); CBL (induced) | other binding: DNA (induced) | note: EGFR  autophosphorylation sites modulate STAT activation. | PMID 10069801; 10508618; 12631709; 12873986; 1314835; 15476828; 16729043; 23644655; 24430869; 26290602; 29989005; 34367939; 35000271; 7741752; 8408058
- Y1125 phosphorylation: APSRDPHyQDPHSTA | function: molecular association, regulation | protein binding: GRB2 (induced) | PMID 16729043
- Y1138 phosphorylation: TAVGNPEyLNTVQPT | function: molecular association, regulation | protein binding: GRB2 (induced); SHC1 (induced) | PMID 16729043
- Y1172 phosphorylation: ISLDNPDyQQDFFPK | function: protein degradation; molecular association, regulation; receptor internalization, altered; phosphorylation; enzymatic activity, induced | process: carcinogenesis, induced; cell motility, induced; signaling pathway regulation; cell growth, altered | protein binding: RASA1 (induced); GRB2 (induced); VAV2 (induced); SHP-1 (induced); DOK2 (induced); DOK1 (induced); EGFR (induced); SHC1 (induced) | note: triggers AKT, ERK phosphorylation and  thus induces PI3K-AKT and MAPK-ERK signaling | PMID 10508618; 12454019; 12842895; 1314835; 15476828; 16729043; 2022651; 2022652; 24430869; 26290602; 28102297; 3263271; 34367939; 7506413; 8408058; 9733788
- K1179 acetylation: YQQDFFPkEAKPNGI | function: receptor internalization, induced; phosphorylation | process: endocytosis, induced; signaling pathway regulation | note: induces AKT phosphorylation and hence ERK1/2 signaling | PMID 20513767
- K1182 acetylation: DFFPKEAkPNGIFKG | function: receptor internalization, induced; phosphorylation | process: endocytosis, induced; signaling pathway regulation | note: induces AKT phosphorylation and hence ERK1/2 signaling | PMID 20513767
- K1188 acetylation: AKPNGIFkGSTAENA | function: receptor internalization, induced; phosphorylation | process: endocytosis, induced; signaling pathway regulation | note: induces AKT phosphorylation and hence ERK1/2 signaling | PMID 20513767
- K1188 ubiquitylation: AKPNGIFkGSTAENA | function: protein stabilization | note: SMURF2-UBE2D1 protein?protein interaction affects mutant EGFR levels | PMID 32669362
- S1190 phosphorylation: PNGIFKGsTAENAEY | function: receptor internalization, altered | PMID 7505275
- Y1197 phosphorylation: STAENAEyLRVAPQS | function: activity, induced; protein degradation; molecular association, regulation; receptor internalization, altered; intracellular localization; phosphorylation; enzymatic activity, induced | process: carcinogenesis, induced; carcinogenesis, altered; carcinogenesis, inhibited; cell motility, induced; cell growth, inhibited; transcription, induced; signaling pathway regulation; cell growth, induced; apoptosis, inhibited; transcription, inhibited; cell growth, altered | protein binding: SH3KBP1 (induced); RASA1 (induced); GRB2 (induced); EGFR (induced); SHC1 (induced); SHP-1 (induced); CBL (induced) | PMID 10653583; 12177062; 1314835; 15708852; 16729043; 16943190; 19765296; 2022651; 2022652; 21787862; 21918175; 23764002; 24430869; 26079946; 26290602; 26918609; 28102297; 3263271; 33328637; 33947961; 33952697; 35184157; 35226996; 36012373; 36054194; 37085908; 7506413; 8408058; 9733788
